Candidate Homo sapiens genes, from OCR of the figure and alias matching: SOCS2, PDE4DIP, HECW2, SOCS3, CISH, IKZF4, ITPR1, ATF3, ETV1, CD69, RHOH, MYC, HHEX, ERMAP, XBP1, PHLDA1, LGR4, MAFF, IER2

Caption: Interaction network and subcellular localization of differentially regulated genes by dasatinib in K562 cells. Regulated genes in response to dasatinib are shown according to their subcellular localization (Mito, mitochondria; ER, endoplasmic reticulum) and reflected in the node shapes (rectangle, nucleus; ellipse, cytoplasm; lozenge, membrane; diamond, Mito or ER; triangle, extracellular). Nodes corresponding to proteins having more than one localization have an intermediary shape. Downregulated genes are indicated in green, upregulated genes in orange. Regulated gene products that interact directly are indicated with blue lines, interactions that can be established over one‐additional partner in‐between are shown by violet lines. Line thickness indicates the number of paths (1–12) linking one protein to another protein. Nine proteins are involved in the JAK–STAT signaling pathway (thick red border).
Paper: The chemokine interleukin‐8 and the surface activation protein CD69 are markers for Bcr–Abl activity in chronic myeloid leukemia. Oliver Hantschel, et al. Mol Oncol. 2008 Oct;2(3):272-281. PMC5527809, F2
Pathway figure: Interaction network and subcellular localization of differentially regulated genes by dasatinib in K562 cells
